Strategies for antagonizing NLRP3 pathway myocarditis-related key inflammatory components
A Toolbox of Potential Immune-Related Therapies for Inflammatory Cardiomyopathy. Ahmed Elsanhoury, et al. J Cardiovasc Transl Res. 2021;14(1):75-87. PMC7892499, F2

Strategies for antagonizing NLRP3 pathway myocarditis-related key inflammatory components. (1) Upon binding of the S100A8/S1009 heterodimer to the Toll-like receptor 4 (TLR 4) or receptor for advanced glycation end product (RAGE) on an innate immune cell, reactive oxygen species (ROS) are generated in the cytosol, which leads to the activation and translocation of the nuclear factor kappa B (NF-κB) to the nucleus. Alternatively, viral single-stranded RNA, as by coxsackievirus B3 (CVB3), can activate the intracellular receptor nucleotide-binding oligomerization domain-containing protein 2 (NOD-2), which also activates NF-κB. The latter acts as transcription factor that stimulates the mRNA expression of the nucleotide the oligomerization domain-containing, leucine-rich repeat-containing, and pyrin domain-containing protein (NLRP3) inflammasome and of pro-IL-1ß. (2) Upon activation by K+ efflux, ATP, ROS, and other damage-associated molecular patterns, NLRP3 polymerizes with the adaptor protein ASC and caspase 1. Subsequently, caspase 1 cleaves pro-IL-1ß to its active form: IL-1ß. (3) The active cytokine IL-1ß is secreted to the extracellular space, where it binds to its receptor and induces autocrine and paracrine signaling on other immune cells. Q-compounds block step (1) upstream; colchicine blocks step (2); canakinumab and anakinra block step (3) via different mechanisms

Candidate Homo sapiens genes, from OCR of the figure and alias matching: S100A9, S100A8, NOD2, NLRP3
Candidate Mus musculus genes, from OCR of the figure and alias matching: S100a9, S100a8, Tlr4, Nod2, Nlrp3
